MNXR169174: reaction in the MetaNetX namespace

Reaction: CMP (MNXM1103302) + ganglioside GD1a (18:1(4E)/18:0) (MNXM152100) + H(+) (MNXM1) = CMP-N-acetyl-beta-neuraminate (MNXM1103953) + ganglioside GM1 (d18:1(4E)/18:0) (MNXM27534)
Mass and charge balanced.

The same reaction in each source database:
- Rhea 48248: ganglioside GM1 (d18:1(4E)/18:0) + CMP-N-acetyl-beta-neuraminate = ganglioside GD1a (18:1(4E)/18:0) + CMP + H(+)
